nitroaspirin
organism not stated, Comparative Toxicogenomics Database, MeSH C102148

Nitroaspirin results in decreased expression of mRNA:
- NOS2 (PMID 16105666)

Nitroaspirin results in decreased expression of protein:
- NOS2 (PMID 16105666)

Interactions in context:
- nitroaspirin results in decreased expression of and results in decreased activity of NOS2 protein (PMID 16105666)
